Complex: EBAFb complex
Species: Homo sapiens
Database: CORUM
Description: ENL associates and cooperates with SWI/SNF complexes to activate transcription of the promoter of HoxA7, a downstream target essential for oncogenic activity of ENL. Three other subunits of the complex were found in the analysis, which have not been further characterized: EBAF140, EBAF100 and EBAF70.
Synonyms: ENL-associated BAF250b-containing SWI/SNF complex
Functions: DNA binding; chromosome; DNA topological change; positive regulation of DNA-templated transcription; chromosome organization
Purification: anti bait coimmunoprecipitation; molecular sieving
Reference: PMID 12665591

Subunits (10):
- ARID1B (AT-rich interaction domain 1B): AT-rich interactive domain-containing protein 1B
- SMARCC2 (SWI/SNF related BAF chromatin remodeling complex subunit C2): SWI/SNF complex subunit SMARCC2
- SMARCD1 (SWI/SNF related BAF chromatin remodeling complex subunit D1): SWI/SNF-related matrix-associated actin-dependent regulator of chromatin subfamily D member 1
- MLLT1 (MLLT1 super elongation complex subunit): Protein ENL
- SMARCB1 (SWI/SNF related BAF chromatin remodeling complex subunit B1): SWI/SNF-related matrix-associated actin-dependent regulator of chromatin subfamily B member 1
- SMARCE1 (SWI/SNF related BAF chromatin remodeling complex subunit E1): SWI/SNF-related matrix-associated actin-dependent regulator of chromatin subfamily E member 1
- SMARCC1 (SWI/SNF related BAF chromatin remodeling complex subunit C1): SWI/SNF complex subunit SMARCC1
- ACTL6A (actin like 6A): Actin-like protein 6A
- SMARCD2 (SWI/SNF related BAF chromatin remodeling complex subunit D2): SWI/SNF-related matrix-associated actin-dependent regulator of chromatin subfamily D member 2
- SMARCA4 (SWI/SNF related BAF chromatin remodeling complex subunit ATPase 4): Transcription activator BRG1
